RHEA:84707: 3-oxo-(6Z,9Z)-dodecadienoyl-CoA + CoA = (4Z,7Z)-decadienoyl-CoA + acetyl-CoA

Left side:
- 3-oxo-(6Z,9Z)-dodecadienoyl-CoA [3-oxo-(6Z,9Z)-dodecadienoyl-CoA(4−)]: CHEBI:233849; formula C33H48N7O18P3S, charge -4; SMILES CC/C=C\C/C=C\CCC(=O)CC(=O)SCCNC(=O)CCNC(=O)[C@H](O)C(C)(C)COP(=O)([O-])OP(=O)([O-])OC[C@H]1O[C@@H](n2cnc3c(N)ncnc32)[C@H](O)[C@@H]1OP(=O)([O-])[O-]
- CoA [coenzyme A(4−)]: CHEBI:57287; formula C21H32N7O16P3S, charge -4; SMILES CC(C)(COP(=O)([O-])OP(=O)([O-])OC[C@H]1O[C@@H](n2cnc3c(N)ncnc32)[C@H](O)[C@@H]1OP(=O)([O-])[O-])[C@@H](O)C(=O)NCCC(=O)NCCS
Right side:
- (4Z,7Z)-decadienoyl-CoA [(4Z,7Z)-decadienoyl-CoA(4−)]: CHEBI:233850; formula C31H46N7O17P3S, charge -4; SMILES CC/C=C\C/C=C\CCC(=O)SCCNC(=O)CCNC(=O)[C@H](O)C(C)(C)COP(=O)([O-])OP(=O)([O-])OC[C@H]1O[C@@H](n2cnc3c(N)ncnc32)[C@H](O)[C@@H]1OP(=O)([O-])[O-]
- acetyl-CoA [acetyl-CoA(4−)]: CHEBI:57288; formula C23H34N7O17P3S, charge -4; SMILES CC(=O)SCCNC(=O)CCNC(=O)[C@H](O)C(C)(C)COP(=O)([O-])OP(=O)([O-])OC[C@H]1O[C@@H](n2cnc3c(N)ncnc32)[C@H](O)[C@@H]1OP(=O)([O-])[O-]
Reaction SMILES (left to right): CC/C=C\C/C=C\CCC(=O)CC(=O)SCCNC(=O)CCNC(=O)[C@H](O)C(C)(C)COP(=O)([O-])OP(=O)([O-])OC[C@H]1O[C@@H](N2C=NC3=C2N=CN=C3N)[C@H](O)[C@@H]1OP(=O)([O-])[O-].CC(C)(COP(=O)([O-])OP(=O)([O-])OC[C@H]1O[C@@H](N2C=NC3=C2N=CN=C3N)[C@H](O)[C@@H]1OP(=O)([O-])[O-])[C@@H](O)C(=O)NCCC(=O)NCCS>>CC/C=C\C/C=C\CCC(=O)SCCNC(=O)CCNC(=O)[C@H](O)C(C)(C)COP(=O)([O-])OP(=O)([O-])OC[C@H]1O[C@@H](N2C=NC3=C2N=CN=C3N)[C@H](O)[C@@H]1OP(=O)([O-])[O-].CC(=O)SCCNC(=O)CCNC(=O)[C@H](O)C(C)(C)COP(=O)([O-])OP(=O)([O-])OC[C@H]1O[C@@H](N2C=NC3=C2N=CN=C3N)[C@H](O)[C@@H]1OP(=O)([O-])[O-]
Status: preliminary, chemically balanced.
Gene Ontology function: GO:0003988 acetyl-CoA C-acyltransferase activity
Comment: Inferred from experimental evidence in parent RHEA:78903.
Specific form of: a medium-chain fatty acyl-CoA + acetyl-CoA = a medium-chain 3-oxoacyl-CoA + CoA (RHEA:78903)

Enzymes curated in Swiss-Prot (6 proteins, 6 organisms):
- Bos taurus (Bovine): HADHB, Trifunctional enzyme subunit beta, mitochondrial (O46629; physiological direction left-to-right; by similarity)
- Homo sapiens (Human): HADHB, Trifunctional enzyme subunit beta, mitochondrial (P55084; physiological direction left-to-right; curator inference; PMID:1550553, PMID:38372965)
- Macaca fascicularis (Crab-eating macaque) (Cynomolgus monkey): HADHB, Trifunctional enzyme subunit beta, mitochondrial (Q8HXX4; physiological direction left-to-right; by similarity)
- Mus musculus (Mouse): Hadhb, Trifunctional enzyme subunit beta, mitochondrial (Q99JY0; physiological direction left-to-right; by similarity)
- Pan troglodytes (Chimpanzee): HADHB, Trifunctional enzyme subunit beta, mitochondrial (Q5R1W7; physiological direction left-to-right; by similarity)
- Rattus norvegicus (Rat): Hadhb, Trifunctional enzyme subunit beta, mitochondrial (Q60587; physiological direction left-to-right; by similarity)

Literature: PMID:26474213
